EC 1.3.8.16: 2-amino-4-deoxychorismate dehydrogenase (BRENDA)
Synonyms: ADIC dehydrogenase, SgcG

Protein in Streptomyces globisporus: studied in [Van Lanen 2008]
Natural substrates and products in Streptomyces globisporus: 2-amino-2-deoxyisochorismate + FMN -> 3-enolpyruvoylanthranilate + FMNH2 (the sequential action of 2-amino-4-deoxychorismate synthase (EC 2.6.1.86) and EC 1.3.99.24 leads to the formation of the benzoxazolinate moiety of the enediyne antitumour antibiotic C-1027) [Van Lanen 2008]
Substrates and products in Streptomyces globisporus: 2-amino-2-deoxyisochorismate + FMN -> 3-enolpyruvoylanthranilate + FMNH2 [Van Lanen 2008]
Cofactors in Streptomyces globisporus: FMN [Van Lanen 2008]
Metals and ions in Streptomyces globisporus: Iron (iron-sulfur enzyme. SgcG contains a [Fe-S] cluster with all four Cys found in SgcG involved in iron coordination) [Van Lanen 2008]; Mg2+ (activity depends on) [Van Lanen 2008]
KM in Streptomyces globisporus: 0.0012 mM for FMN [Van Lanen 2008]; 0.056 mM for 2-amino-2-deoxyisochorismate [Van Lanen 2008]
kcat in Streptomyces globisporus: 15 s-1 for 2-amino-2-deoxyisochorismate [Van Lanen 2008]; 17 s-1 for FMN [Van Lanen 2008]
Subunits in Streptomyces globisporus: x * 29100, SDS-PAGE [Van Lanen 2008]
Molecular weight in Streptomyces globisporus: 29100 Da (x * 29100, SDS-PAGE) [Van Lanen 2008]
Cloning in Streptomyces globisporus: cloned into pET-30 Xa/LIC and expressed in Escherichia coli [Van Lanen 2008]
Purification in Streptomyces globisporus: recombinant enzyme [Van Lanen 2008]
Names used in Streptomyces globisporus: ADIC dehydrogenase [Van Lanen 2008]; SgcG [Van Lanen 2008]

References:
[Van Lanen 2008] Van Lanen, S.G.; Lin, S.; Shen, B. Biosynthesis of the enediyne antitumor antibiotic C-1027 involves a new branching point in chorismate metabolism (2008), Proc. Natl. Acad. Sci. USA, 105, 494-499.